Type: small molecule
Organism: Homo sapiens

Targets:
1. [this small molecule] up-regulates the activity of APLNR by chemical activation. PMID 31160049

Regulator: Apelin
Identifier: CID:56841713